Relations of Homo sapiens L-erythrulose in Recon X, through Pathway Commons
The pairs below are inferred automatically from reactions and complexes. Any citations are for those, not for the pair itself.

L-erythrulose is produced from 2,3-diketogulonate [PMID 10727845].